SEED subsystem: Alpha-Amylase locus in Streptocococcus

This locus contains genes involved in maltose/maltodextrin utilization, including the virulence factor Amylase A or Cyclomaltodextrin glucanotransferase (EC 2.4.1.19).